Organism: Homo sapiens
Source: UniProt tissue, tissue

Members (4):
- ADAM15, LDAH, LMNA, SAMD1

Category: Atherosclerotic lesions